Binding of inhibitor to mitochondrial complex IV leads to Mitochondrial Complex IV inhibition
Key event relationship 1945, AOP-Wiki
Upstream event: Binding of inhibitor to mitochondrial complex IV
Downstream event: Mitochondrial Complex IV inhibition

Part of:
- Mitochondrial complex inhibition leading to liver injury (AOP 273)